basic mechanisms of sumoylation

Organism: Homo sapiens
Source: BioCarta (as imported by the Pathway Interaction Database) sumopathway

Outcomes:
- protein modification process: activated by: Sumo target protein/SUMO 1
- protein modification process: activated by: Sumo target protein/SUMO2/3/SUMO2/3/SUMO2/3/SUMO1

Steps (the source gives no order; links and order are inferred where one step's product is used by another):

1. Complex assembly
SAE2 (UBA2) + SAE1 → SAE1/SAE2
Where:
  SAE1/SAE2 = complex of SAE1, SAE2 (UBA2)
Followed by: step 2, step 4

2. Complex assembly
SUMO2/3 + atp + SAE1/SAE2 → adenosine 5'-phosphate + SUMO2/3/SAE1/SAE2
Where:
  SUMO2/3 = complex of SUMO 3 (SUMO3), SUMO 2 (SUMO2)
  SUMO2/3/SAE1/SAE2 = complex of SUMO 3 (SUMO3), SUMO 2 (SUMO2), SAE2 (UBA2), SAE1
Followed by: step 3

3. Complex assembly
Ubc9 (UBE2I) + SUMO2/3/SAE1/SAE2 → SAE1/SAE2 + SUMO2/3/Ubc9
Where:
  SUMO2/3/Ubc9 = complex of SUMO 3 (SUMO3), Ubc9 (UBE2I), SUMO 2 (SUMO2)
Followed by: step 6, step 2, step 4, step 7, step 8

4. Complex assembly
SUMO-1 (SUMO1) + atp + SAE1/SAE2 → adenosine 5'-phosphate + SUMO1/SAE1/SAE2
Where:
  SUMO1/SAE1/SAE2 = complex of SUMO-1 (SUMO1), SAE1, SAE2 (UBA2)
Followed by: step 5

5. Complex assembly
Ubc9 (UBE2I) + SUMO1/SAE1/SAE2 → SUMO1/Ubc9 + SAE1/SAE2
Where:
  SUMO1/Ubc9 = complex of SUMO-1 (SUMO1), Ubc9 (UBE2I)
Followed by: step 10, step 2, step 4

6.
SUMO target protein + SUMO2/3/Ubc9 → Ubc9 (UBE2I) + Sumo target protein/SUMO2/3
Where:
  Sumo target protein/SUMO2/3 = complex of SUMO 3 (SUMO3), SUMO 2 (SUMO2), SUMO target protein
Followed by: step 7

7. Complex assembly
Sumo target protein/SUMO2/3 + SUMO2/3/Ubc9 → Ubc9 (UBE2I) + Sumo target protein/SUMO2/3SUMO2/3
Where:
  Sumo target protein/SUMO2/3SUMO2/3 = complex of 2 SUMO 3 (SUMO3), 2 SUMO 2 (SUMO2), SUMO target protein
Followed by: step 8

8. Complex assembly
Sumo target protein/SUMO2/3SUMO2/3 + SUMO2/3/Ubc9 → Ubc9 (UBE2I) + Sumo target protein/SUMO2/3/SUMO2/3/SUMO2/3
Where:
  Sumo target protein/SUMO2/3/SUMO2/3/SUMO2/3 = complex of 3 SUMO 3 (SUMO3), 3 SUMO 2 (SUMO2), SUMO target protein
Followed by: step 9

9. Complex assembly
SUMO-1 (SUMO1) + Sumo target protein/SUMO2/3/SUMO2/3/SUMO2/3 → Sumo target protein/SUMO2/3/SUMO2/3/SUMO2/3/SUMO1
Where:
  Sumo target protein/SUMO2/3/SUMO2/3/SUMO2/3/SUMO1 = complex of SUMO-1 (SUMO1), 3 SUMO 3 (SUMO3), 3 SUMO 2 (SUMO2), SUMO target protein
Followed by: protein modification process

10.
SUMO1/Ubc9 + SUMO target protein → Ubc9 (UBE2I) + Sumo target protein/SUMO 1
Where:
  Sumo target protein/SUMO 1 = complex of SUMO-1 (SUMO1), SUMO target protein
Followed by: protein modification process

Participating genes (6): SAE1, SUMO1, SUMO2, SUMO3, UBA2, UBE2I